Protein complexes predicted from mass spectrometry experiments, hu.MAP 3.0, confidence level 4 of 6 (1 is the highest)
Organism: Homo sapiens
Each line gives the genes, then the name.

KIF5C, MYCL, KIF5B, KLC1, KIF5A, CTU2, KLC3, SYNE4, KLC2, KLC4 -> Complex 09851.1
ZNF593, MAGEB4, RNASEH1, CLPX, SCAF4, HOXA9, C1QBP, LBR, ZNF638, RBM26, RNF220, BNC2, BHLHA15, RBM23, ZNF579, CMAS, CACTIN, DHX38, MBD6, ZFP91, BAG1, LSM14B, YY1AP1, SP140L, RBM27, SS18L2, POLDIP2, CHCHD2 -> Complex 09852.1
GATB, ALAS1, GUF1, AMACR -> Complex 09853.1
MTHFD1L, PPA2 -> Complex 09854.1
GPR137B, SMC2, NCAPD3, TRO, NCAPH, NCAPD2, NCAPH2, NCAPG2, NCAPG, SMC4 -> Complex 09855.1
ATG2B, LHX6, CARD8, WDR45 -> Complex 09856.1
TSC22D2, TSC22D1, TSC22D3, CA10, NRBP2, SH2B3, TSC22D4 -> Complex 09857.1
MACROH2A1, XPC, HLTF, RNF146, PARP2 -> Complex 09858.1
HAT1, ATRX, NASP, HIRA, P62805, P68431, P84243, CHAF1A, NPAT, PAN2, PAN3, H3-7, MMS22L, UBN2, CDAN1, UBR7, IPO4, TONSL, UBN1, ASF1B, TLK1, ASF1A, CDIN1, CABIN1 -> Complex 09859.1
MCM4, MCM2, MCM6, MCMBP -> Complex 09860.1
ZNF133, SH2D4A -> Complex 09861.1
BTAF1, PHGDH, MPDU1, LPAR6, STARD3, TMEM177, COA6, SLC18B1, NIPA1, ADCK1, SLC60A1, ABHD17A, SRR, SEC61A2, DOP1B -> Complex 09862.1
EIF4G3, EIF4A1, EIF4A2, IBA57, IBTK -> Complex 09863.1
LYPLA2, PREP -> Complex 09864.1
KDM5C, GTF3C1, LASP1, USP34, ZNF764, PNMA2, GTF3C5, GTF3C3 -> Complex 09865.1
BACH1, MAFG, MAFK, NFE2L1, NFE2L2, BACH2, MAFF, NFE2L3, MAFB -> Complex 09866.1
USP12, VSX2 -> Complex 09867.1
CSPG5, NOG, MUC16 -> Complex 09868.1
ADH1C, ASPRV1, RNASE7 -> Complex 09869.1
WDR1, PTGR3, JMY, GKN1 -> Complex 09870.1
AP4M1, CLEC4G, TEPSIN, DISC1, AP4E1, AP4S1, AP4B1 -> Complex 09871.1
MMP3, MMP10, MMEL1, TIGD7 -> Complex 09872.1
TLDC2, ATP6V1G1, RAPGEF3, ATP6V1G2, VDR, ATP6V1B1, ATP6V1B2, ATP6V1C1, ATP6V1E1, ATP6V1A, AQP5, TCIRG1, ATP6V1F, ATP6V0D2, ATP6V1C2, NCOA7, ATP6V1E2, ATP6V1G3, ROGDI, TBC1D24, DMXL1, ATP6V0A2, WDR7, ATP6V1D -> Complex 09873.1
KDM1A, EEF1AKMT4-ECE2, OVOL2 -> Complex 09874.1
COX5B, STOML2 -> Complex 09875.1
NPEPPS, TMEM164, LRRC8B, LRRC8D, ADCK2, TMEM179B, LRRC8A, LRRC8C -> Complex 09876.1
TAP2, ALG8, ALG6 -> Complex 09877.1
LRRTM2, SLITRK5, OGN, LRRTM4, LRRTM3, NRROS, CNPY3 -> Complex 09878.1
GMPPA, GOLPH3, GMPPB -> Complex 09879.1
SLC8A1, FKBP1B, ACVR1, BMPR2, KCNK18, TMEM204 -> Complex 09880.1
WWP2, NUDT21, CPSF6, TMEM255A, RC3H1, LDLRAD3, USP6NL, WWP1, TMEM51 -> Complex 09881.1
PQBP1, UBL5, WBP11 -> Complex 09882.1
TOP1MT, PAWR, CEP89, CEP15 -> Complex 09883.1
ENDOD1, PIGN, TMEM161B, YIPF3 -> Complex 09884.1
HYAL3, PTER -> Complex 09885.1
FGF3, TMED10, CTXN1, TMED1, GOLGB1, TMED2, TMED4, CDK5RAP3, TMED9, CHST8, TMED5, TMED3 -> Complex 09886.1
IGFBP6, DHDDS, NUS1 -> Complex 09887.1
PRPF40A, SRSF11, ARGLU1, SRRM2 -> Complex 09888.1
RAB29, MSH2, MAIP1 -> Complex 09889.1
TIMM17B, SLC16A1, SLC1A5 -> Complex 09890.1
